Pathway figure: Schematization of major neurosteroidogenic pathways
Paper: The implication of neuroactive steroids in Tourette syndrome pathogenesis: a role for 5α-reductase?. Marco Bortolato, et al. J Neuroendocrinol. ;25(11):1196-1208. PMC3849218, F1
Possible Mus musculus genes, matched automatically to the figure's text: oh, 3S, ap, Cyp17a1

Caption: Schematization of major neurosteroidogenic pathways. Metabolic changes in steroid configurations are represented in the same color as the enzymes (boxes) catalyzing the reactions. Red arrows represent the major reactions corresponding to the “backdoor” pathway of DHT synthesis. Dotted arrows represent reactions that have been hypothesized, but not fully ascertained in the brain. Enzymes: 3β-HSD; 3β-hydroxysteroid dehydrogenase; 5αR, 5α-reductase 17β-HSD: 17β-hydroxysteroid dehydrogenase; 3α-HSOR: 3α-hydroxysteroid oxidoreductase; CYP21A2: Steroid 21-hydroxylase; CYP17A1: cytochrome P450 17A1. Steroids: DOC, deoxycorticosterone; 5α-DHDOC, 5α-dihydro deoxycorticosterone; 3α,5α-THDOC, 3α,5α-tetrahydrodeoxycorticosterone; 3S- pregnenolone, pregnenolone sulfate; DHP, 5α-dihydroprogesterone; AP, 3α,5α-tetrahydroprogesterone (allopregnanolone); 17-OH-Preg, 17-hydroxypregnenolone; 17-OH-Prog, 17-hydroxyprogesterone; 17-OH-DHP, 17-hydroxydihydroprogesterone; 17-OH-AP, 17-hydroxyallopregnanolone; 3-S DHEA dehydroepiandrosterone sulfate; DHEA, dehydroepiandrosterone; 3S- androstenediol, androstenediol sulfate; DHT, 5α-dihydrotestosterone; 3α-diol, 5α-androstane-3α,17β-diol.
